Pyrimidine metabolism (CMP phosphorylation) in Levilactobacillus brevis
Subsystem of Ankrah2021 - Genome scale metabolic model of Drosophila gut microbe Lactobacillus brevis (BioModels MODEL2002040005), a genome-scale metabolic model of Levilactobacillus brevis. It holds 2 reactions and 2 genes.

reaction | equation | compartment | EC | gene rule | PMID
Cytidylate kinase (CMP) | ATP + CMP ⇌ ADP + CDP | cytoplasm | 2.7.4.14 | LbDm2_0116 | -
Nucleoside-diphosphate kinase (ATP:CDP) | ATP + CDP ⇌ ADP + CTP | cytoplasm | 2.7.4.6 | LbDm2_0015 | -